Candidate Homo sapiens genes, from OCR of the figure and alias matching: TSC1, RHEB, TSC2, PTEN, MTOR, UBE3A, ARC, RCAN1, EIF4E, BDNF

Caption: ARDs share molecular pathologies affecting a common signaling pathway involved in activity-dependent protein synthesis in distal dendrites near spine synapses. The Ras/ERK and PI3K/mTOR signaling pathways couple synaptic activation of mGluR and the BDNF TrkB receptors to protein translation that is essential to the maintenance of LTD. Mutations in several regulators of these pathways, including the genes encoding the proteins TSC1/2, FMRP, DSCR1, UBE3A, and PTEN are responsible for ARDs. Loss-of-function mutations in the gene encoding the nuclear protein MeCP2, which causes RTT, result in lower levels of mGluR and BDNF, lowering the activation of those signaling pathways in response to glutamatergic synaptic activity and activity-dependent BDNF release. While mTOR is typically an activator of protein translation through 4E-BP and S6K, pathological increases in mTOR levels repress translation of LTD-specific proteins, though the exact mechanism(s) is unknown. Selective inhibition of mTOR with rapamycin alleviates autism-related deficits in FXS and TS, providing evidence that this pathway is causal in the pathological mechanisms leading to autism.Abbreviations: Glu: glutamate; Ras: rat sarcoma proto-oncogenic G-protein; MEK: MAPK kinase; ERK: extracellular signal-related kinase; Rheb: RAS homolog enriched in brain; Mnk: MAP kinases phosphorylate; elF4E: Eukaryotic initiation factor 4E; 4E-BP: eukaryotic translation initiation factor 4E binding protein; S6: ribosomal protein S6; S6K: S6 kinase; 40S: eukaryotic small ribosomal subunit; PI3K: phosphoinositide 3-kinase; PDK: phosphoinositide-dependent kinase; P: phosphate.
Paper: Dendritic spine dysgenesis in Autism Related Disorders. Mary Phillips, et al. Neurosci Lett. ;601:30-40. PMC4496332, Figure 2
Pathway figure: Dendritic spine dysgenesis in Autism Related Disorders
